Organism: Shigella sonnei (strain Ss046)

Member: TDP-N-acetylfucosamine:lipid II N-acetylfucosaminyltransferase, gene wecF (SSON_3965), UniProt Q3YVH0, EC 2.4.1.325
  beta-D-ManNAcA-(1->4)-alpha-D-GlcNAc-di-trans,octa-cis-undecaprenyl diphosphate + dTDP-4-acetamido-4,6-dideoxy-alpha-D-galactose = alpha-D-FucNAc4-(1->4)-beta-D-ManNAcA-(1->4)-D-GlcNAc-undecaprenyl diphosphate + dTDP + H(+) [RHEA:28759]
  Location: Cell inner membrane; Peripheral membrane protein
  Evidence for the pathway: by sequence model
Member: UDP-N-acetyl-D-mannosaminuronic acid transferase, gene wecG (SSON_3967), UniProt Q3YVG8, EC 2.4.1.180
  UDP-N-acetyl-alpha-D-mannosaminouronate + N-acetyl-alpha-D-glucosaminyl-di-trans,octa-cis-undecaprenyl diphosphate = beta-D-ManNAcA-(1->4)-alpha-D-GlcNAc-di-trans,octa-cis-undecaprenyl diphosphate + UDP + H(+) [RHEA:28366]
  Function: Catalyzes the synthesis of Und-PP-GlcNAc-ManNAcA (Lipid II), the second lipid-linked intermediate involved in enterobacterial common antigen (ECA) synthesis.
  Evidence for the pathway: by sequence model
Member: Probable ECA polymerase, gene wzyE (SSON_3966), UniProt Q3YVG9
  Location: Cell inner membrane; Multi-pass membrane protein
  Function: Probably involved in the polymerization of enterobacterial common antigen (ECA) trisaccharide repeat units.
  Evidence for the pathway: by sequence model

Pathway: enterobacterial common antigen biosynthesis (bacterial outer membrane biogenesis) in Shigella sonnei (strain Ss046).
